SPRR2A: pathway-derived functional interactions
Reactome functional interaction network. Organism: Homo sapiens.

- SPRR2A is acted on by [catalysis] CASP14.
- SPRR2A is acted on by [expression control] JUN, NFKB1, POU2F1, POU2F3.
- SPRR2A is functionally linked, without direction, to [same complex, shared input] CDSN, CSTA, EVPL, IVL, LCE1A, LCE3D, LORICRIN, PI3, PPL, RPTN, TCHH, TGM1.